Ng2-Grip1-Glur2 complex
Organism: Mus musculus
Source: CORUM 5.0

Subunits:
Cspg4
Gria2
Grip1